IPA shows that ZNF514 knockdown affects multiple cancer-related pathways
Zinc finger protein 514 promotes esophageal cancer progression by enhancing cell proliferation, migration and invasion. Lin Lv, et al. Mol Med Rep. 2026 Jan;33(1). PMC12593293, F7

IPA shows that ZNF514 knockdown affects multiple cancer-related pathways. (A) The affected PI3K/AKT pathway, and its upstream and downstream relationships in the Molecular Mechanisms in Cancer pathway. (B) Activation of TBX3, and (C) inhibition of TLR5, with the downstream molecules influenced by these factors shown. Solid line, direct interaction; dashed line, indirect interaction. Arrow, activation; Blocked arrow, inhibition. Blue, leads to inhibition; Orange, leads to activation; Yellow, findings inconsistent with state of downstream molecule; Gray, effect not predicted

Possible Homo sapiens genes, matched automatically to the figure's text: GRP, LPA, GAST, CRK, SHC1, GRB2, RAPGEF1, GAB1, CBL, RS1, NF1, PTK2, CDC42, RASGRP1, LAMTOR3, RALBP1, PRKDC, HIPK2, JUN, AURKA, TP53, MDM2, GLI1, SUFU, RB1, FOXO1, BAD, BCL2, ELK1, BBC3, CDKN2C, MAX, CDKN2D, CDKN2A, BAX, DIABLO, CDKN2B, RBPJ, MYC, SMAD4, SMAD1, SMAD9, SMAD5, RBL1, HES1, HEY1, CYCS, MAP3K5, MAP3K7, APC, SMAD2, TAB2, BID, DAXX, PSENEN, DVL1, SMAD7, FADD, CFLAR, NCSTN, WNT1, TBX3, RUNX2, UNK, HIF1A, CEBPB, EBP, VDR, TLR5, PRKCE, IRF1, MYD88, IRF5, IRF7, TRAF6
